Reaction catalysed:
- GDP-6-deoxy-alpha-D-talose + NADP(+) = GDP-4-dehydro-alpha-D-rhamnose + NADPH + H(+)
- GDP-6-deoxy-alpha-D-talose + NAD(+) = GDP-4-dehydro-alpha-D-rhamnose + NADH + H(+)
Rhea reactions: GDP-6-deoxy-alpha-D-talose + NADP(+) = GDP-4-dehydro-alpha-D-rhamnose + NADPH + H(+) (RHEA:10724); GDP-6-deoxy-alpha-D-talose + NAD(+) = GDP-4-dehydro-alpha-D-rhamnose + NADH + H(+) (RHEA:10728)
Pathways recorded on its proteins:
- Bacterial outer membrane biogenesis; LPS O-antigen biosynthesis (1)

Swiss-Prot proteins (1 in 1 organisms):
- Aggregatibacter actinomycetemcomitans (Actinobacillus actinomycetemcomitans) (Haemophilus actinomycetemcomitans): tld (Q9JRN7)

This is EC 1.1.1.135, GDP-6-deoxy-D-talose 4-dehydrogenase.
Class: Oxidoreductases (EC 1.-.-.-) > Acting on the CH-OH group of donors (EC 1.1.-.-) > With NAD(+) or NADP(+) as acceptor (EC 1.1.1.-)
